MNXR202328: reaction in the MetaNetX namespace

Reaction: adenosine 3',5'-bisphosphate (MNXM1103458) + 4'-phosphopantetheinyl-CoA disulfide (MNXM1378805) + 2 H(+) (MNXM1) = CoA-disulfide (MNXM1108046) + H2O (WATER)
Mass and charge balanced.

The same reaction in each source database:
- Rhea 75719: CoA-disulfide + H2O = 4'-phosphopantetheinyl-CoA disulfide + adenosine 3',5'-bisphosphate + 2 H(+)
